Reaction: 3-oxo-(5Z,8Z,11Z,14Z)-eicosatetraenoyl-CoA (MNXM1091876) + CoA (MNXM727276) = (3Z,6Z,9Z,12Z)-octadecatetraenoyl-CoA (MNXM1093490) + acetyl-CoA (MNXM1104266)
Not balanced or not checked.

The same reaction in each source database:
- BiGG: Acetyl-CoA + (3Z,6Z,9Z,12Z)-octadecatetraenoyl-CoA = Coenzyme A + 3-oxo-(5Z,8Z,11Z,14Z)-eicosatetraenoyl-CoA

Names: Beta-ketoacyl CoA thiolase (20:4 3-oxo-(5Z,8Z,11Z,14Z))

Source identifiers: BiGG KAT204_3OXO5Z8Z11Z14Z_x
MetaNetX MNXR159057
